EPHA signalling
Organism: Mus musculus
Source: CellChatDB v2

Ligand -> receptor pairs (+ joins subunits):
- Efna1 -> Epha1 (cell-cell contact; PMID 15114347)
- Efna1 -> Epha2 (cell-cell contact; PMID 15114347)
- Efna1 -> Epha3 (cell-cell contact; PMID 15114347)
- Efna1 -> Epha4 (cell-cell contact; PMID 15114347)
- Efna1 -> Epha5 (cell-cell contact; PMID 15114347)
- Efna1 -> Epha7 (cell-cell contact; PMID 15114347)
- Efna1 -> Epha8 (cell-cell contact; PMID 15114347)
- Efna2 -> Epha1 (cell-cell contact; PMID 15114347)
- Efna2 -> Epha2 (cell-cell contact; PMID 15114347)
- Efna2 -> Epha3 (cell-cell contact; PMID 15114347)
- Efna2 -> Epha4 (cell-cell contact; PMID 15114347)
- Efna2 -> Epha5 (cell-cell contact; PMID 15114347)
- Efna2 -> Epha7 (cell-cell contact; PMID 15114347)
- Efna2 -> Epha8 (cell-cell contact; PMID 15114347)
- Efna3 -> Epha1 (cell-cell contact; PMID 15114347)
- Efna3 -> Epha2 (cell-cell contact; PMID 15114347)
- Efna3 -> Epha3 (cell-cell contact; PMID 15114347)
- Efna3 -> Epha4 (cell-cell contact; PMID 15114347)
- Efna3 -> Epha5 (cell-cell contact; PMID 15114347)
- Efna3 -> Epha7 (cell-cell contact; PMID 15114347)
- Efna3 -> Epha8 (cell-cell contact; PMID 15114347)
- Efna4 -> Epha1 (cell-cell contact; PMID 15114347)
- Efna4 -> Epha2 (cell-cell contact; PMID 15114347)
- Efna4 -> Epha3 (cell-cell contact; PMID 15114347)
- Efna4 -> Epha4 (cell-cell contact; PMID 15114347)
- Efna4 -> Epha5 (cell-cell contact; PMID 15114347)
- Efna4 -> Epha7 (cell-cell contact; PMID 15114347)
- Efna4 -> Epha8 (cell-cell contact; PMID 15114347)
- Efna5 -> Epha1 (cell-cell contact; PMID 15114347)
- Efna5 -> Epha2 (cell-cell contact; PMID 15114347)
- Efna5 -> Epha3 (cell-cell contact; PMID 15114347)
- Efna5 -> Epha4 (cell-cell contact; PMID 15114347)
- Efna5 -> Epha5 (cell-cell contact; PMID 15114347)
- Efna5 -> Epha7 (cell-cell contact; PMID 15114347)
- Efna5 -> Epha8 (cell-cell contact; PMID 15114347)
- Efna5 -> Ephb2 (cell-cell contact; PMID 15107857, 15114347)

Ligand-side genes: Efna1 (Ephrin-A1); Efna2 (Ephrin-A2); Efna3 (Ephrin-A3); Efna4 (Ephrin-A4); Efna5 (Ephrin-A5)
Receptor genes: Epha1 (Ephrin type-A receptor 1); Epha2 (Ephrin type-A receptor 2); Epha3 (Ephrin type-A receptor 3); Epha4 (Ephrin type-A receptor 4); Epha5 (Ephrin type-A receptor 5); Epha7 (Ephrin type-A receptor 7); Epha8 (Ephrin type-A receptor 8); Ephb2 (Ephrin type-B receptor 2)